cGMP recovery by CGAP1 and RetGC1 through negative feedback loop in cones_Visual perception (Human)
GO-CAM causal activity model. Organism: Homo sapiens.

Steps, upstream to downstream:
1. intracellularly cGMP-activated cation channel activity, enabled by intracellular cyclic nucleotide activated cation channel complex (made of CNGA3, CNGB3) [PMID 12815043]
   sodium(1+) (located in extracellular region) + calcium(2+) (located in extracellular region) => calcium(2+) (located in cytosol) + sodium(1+) (located in cytosol) [PMID 12815043]
   occurs in: photoreceptor outer segment membrane (part of retinal cone cell) [GO_REF:0000024]
   part of: visual perception [PMID 10958649, PMID 11536077, PMID 15712225]
   small-molecule activator (+): 3',5'-cyclic GMP(1-) (located in cytosol)

2. calcium sensitive guanylate cyclase activator activity, enabled by GUCA1A [GO_REF:0000024]
   input: GUCY2D [GO_REF:0000024]
   occurs in: photoreceptor outer segment membrane (part of retinal cone cell) [PMID 9620085]
   part of: cellular response to calcium ion (part of photoresponse recovery (part of visual perception)) [GO_REF:0000024]
   small-molecule inhibitor (-): calcium(2+) (located in cytosol)
   directly positively regulates (+) step 3 (GUCY2D guanylate cyclase activity) [PMID 30622141]

3. guanylate cyclase activity, enabled by GUCY2D [PMID 21928830, PMID 30319355]
   GTP(4-) (located in cytosol) => 3',5'-cyclic GMP(1-) (located in cytosol) [PMID 21928830, PMID 30319355]
   occurs in: photoreceptor outer segment membrane (part of retinal cone cell) [PMID 7912093]
   part of: photoresponse recovery (part of regulation of opsin-mediated signaling pathway (part of visual perception)) [PMID 9888789]

Gene products: CNGA3, CNGB3, GUCA1A, GUCY2D